Organism: Homo sapiens

Regulation collected from pathway and interaction resources:
- UBA52+UBE2V1 complex activates [this gene product] [SIGNOR; PMID 34199813]
- UBA52+UBE2V2 complex activates [this gene product] [SIGNOR; PMID 34199813]
- UBA52+UBE2W complex activates [this gene product] [SIGNOR; PMID 34199813]
- UBA52+UBE2Z complex activates [this gene product] [SIGNOR; PMID 34199813]
- UBB+UBE2A complex activates [this gene product] [SIGNOR; PMID 34199813]
- UBB+UBE2B complex activates [this gene product] [SIGNOR; PMID 34199813]
- UBB+UBE2C complex activates [this gene product] [SIGNOR; PMID 34199813]
- UBB+UBE2D1 complex activates [this gene product] [SIGNOR; PMID 34199813]
- UBB+UBE2D2 complex activates [this gene product] [SIGNOR; PMID 34199813]
- UBB+UBE2D3 complex activates [this gene product] [SIGNOR; PMID 34199813]
- UBB+UBE2D4 complex activates [this gene product] [SIGNOR; PMID 34199813]
- UBB+UBE2E1 complex activates [this gene product] [SIGNOR; PMID 34199813]
- UBB+UBE2E2 complex activates [this gene product] [SIGNOR; PMID 34199813]
- UBB+UBE2E3 complex activates [this gene product] [SIGNOR; PMID 34199813]
- UBB+UBE2G1 complex activates [this gene product] [SIGNOR; PMID 34199813]
- UBB+UBE2G2 complex activates [this gene product] [SIGNOR; PMID 34199813]
- UBB+UBE2H complex activates [this gene product] [SIGNOR; PMID 34199813]
- UBB+UBE2I complex activates [this gene product] [SIGNOR; PMID 34199813]
- UBB+UBE2J1 complex activates [this gene product] [SIGNOR; PMID 34199813]
- UBB+UBE2J2 complex activates [this gene product] [SIGNOR; PMID 34199813]
- UBB+UBE2K complex activates [this gene product] [SIGNOR; PMID 34199813]
- UBB+UBE2L3 complex activates [this gene product] [SIGNOR; PMID 34199813]
- UBB+UBE2L5 complex activates [this gene product] [SIGNOR; PMID 34199813]
- UBB+UBE2L6 complex activates [this gene product] [SIGNOR; PMID 34199813]
- UBB+UBE2M complex activates [this gene product] [SIGNOR; PMID 34199813]
- UBB+UBE2N complex activates [this gene product] [SIGNOR; PMID 34199813]
- UBB+UBE2NL complex activates [this gene product] [SIGNOR; PMID 34199813]
- UBB+UBE2Q1 complex activates [this gene product] [SIGNOR; PMID 34199813]
- UBB+UBE2Q2 complex activates [this gene product] [SIGNOR; PMID 34199813]
- UBB+UBE2R2 complex activates [this gene product] [SIGNOR; PMID 34199813]
- UBB+UBE2S complex activates [this gene product] [SIGNOR; PMID 34199813]
- UBB+UBE2T complex activates [this gene product] [SIGNOR; PMID 34199813]
- UBB+UBE2U complex activates [this gene product] [SIGNOR; PMID 34199813]
- UBB+UBE2V1 complex activates [this gene product] [SIGNOR; PMID 34199813]
- UBB+UBE2V2 complex activates [this gene product] [SIGNOR; PMID 34199813]
- UBB+UBE2W complex activates [this gene product] [SIGNOR; PMID 34199813]
- UBB+UBE2Z complex activates [this gene product] [SIGNOR; PMID 34199813]
- UBC+UBE2A complex activates [this gene product] [SIGNOR; PMID 34199813]
- UBC+UBE2B complex activates [this gene product] [SIGNOR; PMID 34199813]
- UBC+UBE2C complex activates [this gene product] [SIGNOR; PMID 34199813]
- UBC+UBE2D1 complex activates [this gene product] [SIGNOR; PMID 34199813]
- UBC+UBE2D2 complex activates [this gene product] [SIGNOR; PMID 34199813]
- UBC+UBE2D3 complex activates [this gene product] [SIGNOR; PMID 34199813]
- UBC+UBE2D4 complex activates [this gene product] [SIGNOR; PMID 34199813]
- UBC+UBE2E1 complex activates [this gene product] [SIGNOR; PMID 34199813]
- UBC+UBE2E2 complex activates [this gene product] [SIGNOR; PMID 34199813]
- UBC+UBE2E3 complex activates [this gene product] [SIGNOR; PMID 34199813]
- UBC+UBE2G1 complex activates [this gene product] [SIGNOR; PMID 34199813]
- UBC+UBE2G2 complex activates [this gene product] [SIGNOR; PMID 34199813]
- UBC+UBE2H complex activates [this gene product] [SIGNOR; PMID 34199813]
- UBC+UBE2I complex activates [this gene product] [SIGNOR; PMID 34199813]
- UBC+UBE2J1 complex activates [this gene product] [SIGNOR; PMID 34199813]
- UBC+UBE2J2 complex activates [this gene product] [SIGNOR; PMID 34199813]
- UBC+UBE2K complex activates [this gene product] [SIGNOR; PMID 34199813]
- UBC+UBE2L3 complex activates [this gene product] [SIGNOR; PMID 34199813]
- UBC+UBE2L5 complex activates [this gene product] [SIGNOR; PMID 34199813]
- UBC+UBE2L6 complex activates [this gene product] [SIGNOR; PMID 34199813]
- UBC+UBE2M complex activates [this gene product] [SIGNOR; PMID 34199813]
- UBC+UBE2N complex activates [this gene product] [SIGNOR; PMID 34199813]
- UBC+UBE2NL complex activates [this gene product] [SIGNOR; PMID 34199813]
- UBC+UBE2Q1 complex activates [this gene product] [SIGNOR; PMID 34199813]
- UBC+UBE2Q2 complex activates [this gene product] [SIGNOR; PMID 34199813]
- UBC+UBE2R2 complex activates [this gene product] [SIGNOR; PMID 34199813]
- UBC+UBE2S complex activates [this gene product] [SIGNOR; PMID 34199813]
- UBC+UBE2T complex activates [this gene product] [SIGNOR; PMID 34199813]
- UBC+UBE2U complex activates [this gene product] [SIGNOR; PMID 34199813]
- UBC+UBE2V1 complex activates [this gene product] [SIGNOR; PMID 34199813]
- UBC+UBE2V2 complex activates [this gene product] [SIGNOR; PMID 34199813]
- UBC+UBE2W complex activates [this gene product] [SIGNOR; PMID 34199813]
- UBC+UBE2Z complex activates [this gene product] [SIGNOR; PMID 34199813]
- UIMC1 (BRCA1-A complex subunit RAP80) activates [this gene product] [SPIKE; PMID 19433585]
- Signalling regulators without a cited paper, each acts on [this gene product]: A0A173G4P4 [iPTMnet]; PDK1 [HPRD, PhosphoSite, phosphoELM]; SGK2, SGK3 [PhosphoSite]
- Signalling regulators without a cited paper, each activates [this gene product]: ABCC1 [KEGG]; ACVR1, BUB1, CLK2, NEK3, NEK9, PDPK1, PNCK, PRKAA2, PRKCI, RPS6KA4, SRPK1, SRPK2, STK17A, STK38, TBK1, TNNI3K [PhosphoNetworks, Wang]; CDK5, DYRK2, MAPK1, MAPK10, MAPK9, MAPKAPK5, NPR2, NUP153, NUP210, NUP62, PIAS2, PTPA, RANGAP1, RFFL, SCYL2, SSRP1, SYK, TGFB1, TGFBR2, TNK2, TREX1, TRRAP, WEE1 [Wang]; PSMB6 [Cui2007, Wang]
- Signalling regulators without a cited paper, each inhibits [this gene product]: CCNA2, HDAC2, NR4A1, RBL1, SENP8, UBXN6 [Wang]; LUM [KEGG]
- TP53 (Cellular tumor antigen p53) induces transcription of [this gene product] [DoRothEA-A, DoRothEA-reviews, ExTRI, GEREDB, HOCOMOCO, HTRI, HTRIdb, IntAct, KEGG, NTNU.Curated, PAZAR, ReMap, RegNetwork, SIGNOR, TFactS, TRED, TRRUST, DoRothEA confidence A; PMID 10065155, 10072445, 10208414, 10321740, 10348346, 10469568, 10562557, 10566557, 10688649, 10718212, 10777217, 10788589, 10856296, 10871862, 10891494, 10914734, 10949923, 11046142, 11085543, 11127813, 11179471, 11245471, 11313463, 11328884, 11591713, 11593391, 11714701, 11748232, 11756653, 11840331, 11956627, 11964305, 12080472, 12138177, 12173040, 12208736, 12235242, 12374749, 12606552, 12750288, 12755686, 12851404, 12887889, 12902982, 14514686, 14532965, 14570892, 14602726, 14610316, 14704432, 14743206, 14990790, 15007388, 15024021, 15090541, 15192123, 15361831, 15550242, 15580300, 15592502, 15684615, 15734740, 15735665, 15831521, 15843377, 15851483, 15856024, 15908423, 15917661, 1614537, 16202543, 16337599, 16479015, 16492744, 16501602, 16510138, 16571800, 16585169, 16624812, 17043642, 17139261, 17237821, 17310983, 17318220, 17329361, 17390010, 17690113, 17848574, 17907153, 17936559, 18025460, 18333294, 18336191, 18359851, 18397889, 18566224, 18583933, 18585004, 18632610, 18781178, 18783169, 18814047, 18852133, 19085961, 19428175, 19505873, 19541936, 19590512, 19638633, 19648117, 19649205, 19663772, 19671680, 19837670, 19941079, 19955655, 20036872, 20080970, 20124454, 20156675, 20331637, 20547751, 20588255, 20659896, 20663877, 20703075, 20837136, 20858413, 20948295, 21097889, 21211512, 21217645, 21295542, 21422812, 21451571, 21478269, 21637567, 21750655, 21957016, 22081073, 22085928, 22180176, 22197810, 22223137, 22245141, 22290440, 22301280, 22383580, 22532570, 22787160, 22948151, 23149414, 23150757, 23150759, 23365201, 23483203, 23581014, 23612020, 23874713, 23982177, 24339722, 24389645, 25016801, 7587074, 7624148, 7651818, 7888679, 7936649, 7958853, 8187772, 8247544, 8313378, 8319905, 8413278, 8440237, 8910340, 8957072, 9070662, 9071998, 9135153, 9194564, 9207798, 9267820, 9270029, 9271120, 9294611, 9371494, 9400998, 9405685, 9430645, 9472631, 9486848, 9525742, 9535786, 9645455, 9649502, 9681831, 9707425, 9815889, 9858609]
- ESR1 (Estrogen receptor) induces transcription of [this gene product] [ExTRI, RegNetwork, TRED, TRRUST, DoRothEA confidence A; PMID 12750288, 12897156, 17166846, 19578757, 21169420, 22787161, 8324731]
- SP1 (Transcription factor Sp1) induces transcription of [this gene product] [ExTRI, TRRUST, DoRothEA confidence D; PMID 11226218, 15550242, 17214373, 17634539, 18026875, 18814047, 23584477]
- TP73 (Tumor protein p73) induces transcription of [this gene product] [ExTRI, JASPAR, RegNetwork, TRED, TRRUST, DoRothEA confidence A; PMID 10207051, 10469568, 11245471, 15734740, 20156675, 20921405]
- FOSB+JUN complex induces transcription of [this gene product] [ExTRI, GEREDB, TFactS, TRRUST; PMID 10348347, 17166846, 18071306, 22493372]
- FOSB+JUNB complex induces transcription of [this gene product] [ExTRI, GEREDB, TFactS, TRRUST; PMID 10348347, 17166846, 18071306, 22493372]
- FOSB+JUND complex induces transcription of [this gene product] [ExTRI, GEREDB, TFactS, TRRUST; PMID 10348347, 17166846, 18071306, 22493372]
- FOSL1+JUN complex induces transcription of [this gene product] [ExTRI, GEREDB, TFactS, TRRUST; PMID 10348347, 17166846, 18071306, 22493372]
- FOSL1+JUNB complex induces transcription of [this gene product] [ExTRI, GEREDB, TFactS, TRRUST; PMID 10348347, 17166846, 18071306, 22493372]
- FOSL1+JUND complex induces transcription of [this gene product] [ExTRI, GEREDB, TFactS, TRRUST; PMID 10348347, 17166846, 18071306, 22493372]
- FOSL2+JUN complex induces transcription of [this gene product] [ExTRI, GEREDB, TFactS, TRRUST; PMID 10348347, 17166846, 18071306, 22493372]
- FOSL2+JUNB complex induces transcription of [this gene product] [ExTRI, GEREDB, TFactS, TRRUST; PMID 10348347, 17166846, 18071306, 22493372]
- FOSL2+JUND complex induces transcription of [this gene product] [ExTRI, GEREDB, TFactS, TRRUST; PMID 10348347, 17166846, 18071306, 22493372]
- FOS+JUN complex induces transcription of [this gene product] [ExTRI, GEREDB, TFactS, TRRUST; PMID 10348347, 17166846, 18071306, 22493372]
- FOS+JUNB complex induces transcription of [this gene product] [ExTRI, GEREDB, TFactS, TRRUST; PMID 10348347, 17166846, 18071306, 22493372]
- FOS+JUND complex induces transcription of [this gene product] [ExTRI, GEREDB, TFactS, TRRUST; PMID 10348347, 17166846, 18071306, 22493372]
- JUN complex induces transcription of [this gene product] [ExTRI, GEREDB, TFactS, TRRUST; PMID 10348347, 17166846, 18071306, 22493372]
- JUNB complex induces transcription of [this gene product] [ExTRI, GEREDB, TFactS, TRRUST; PMID 10348347, 17166846, 18071306, 22493372]
- JUNB+JUND complex induces transcription of [this gene product] [ExTRI, GEREDB, TFactS, TRRUST; PMID 10348347, 17166846, 18071306, 22493372]
- JUND complex induces transcription of [this gene product] [ExTRI, GEREDB, TFactS, TRRUST; PMID 10348347, 17166846, 18071306, 22493372]
- JUN+JUNB complex induces transcription of [this gene product] [ExTRI, GEREDB, TFactS, TRRUST; PMID 10348347, 17166846, 18071306, 22493372]
- JUN+JUND complex induces transcription of [this gene product] [ExTRI, GEREDB, TFactS, TRRUST; PMID 10348347, 17166846, 18071306, 22493372]
- MYC (Myc proto-oncogene protein) induces transcription of [this gene product] [DoRothEA-A, ExTRI, GEREDB, HOCOMOCO, HTRI, HTRIdb, JASPAR, NTNU.Curated, RegNetwork, TRED, DoRothEA confidence A; PMID 10348347, 12695333, 15655352, 19649205]
- MYCN (N-myc proto-oncogene protein) induces transcription of [this gene product] [DoRothEA-A, ExTRI, HTRI, HTRIdb, IntAct, NTNU.Curated, TRRUST, DoRothEA confidence A; PMID 15644444, 15917661, 15927364, 19649205]
- TAF1 (Transcription initiation factor TFIID subunit 1) induces transcription of [this gene product] [ExTRI, GEREDB, GOA; PMID 10891494, 17237821, 9388200]
- E2F1 (Transcription factor E2F1) represses transcription of [this gene product] [ExTRI, NTNU.Curated, ReMap, TFactS, TRRUST, DoRothEA confidence A; PMID 10914734, 20837136]
- ELF4 (ETS-related transcription factor Elf-4) induces transcription of [this gene product] [ExTRI, GEREDB, SIGNOR, TRRUST; PMID 19380490, 23393136]
- JUND (Transcription factor JunD) activates (majority of sources) or inhibits [this gene product] [TRRUST, DoRothEA confidence D; PMID 18071306, 22493372]
- NR4A1 (Nuclear receptor subfamily 4immunitygroup A member 1) represses transcription of [this gene product] [ExTRI, GEREDB, JASPAR, TRRUST, DoRothEA confidence A; PMID 15385570, 17139261]
- TFAP4 (Transcription factor AP-4) represses transcription of [this gene product] [ExTRI, GEREDB, IntAct, JASPAR, SIGNOR, TRRUST, DoRothEA confidence A; PMID 14990790, 19505873]
- BCL3 (B-cell lymphoma 3 protein) induces transcription of [this gene product] [SIGNOR; PMID 16384933]
- BRCA1 (Breast cancer type 1 susceptibility protein) induces transcription of [this gene product] [TRRUST; PMID 11256609]
- CREB1 (Cyclic AMP-responsive element-binding protein 1) represses transcription of [this gene product] [ExTRI, NTNU.Curated; PMID 21295542]
- ELL (RNA polymerase II elongation factor ELL) represses transcription of [this gene product] [TRRUST; PMID 15851483]
- EP300 (Histone acetyltransferase p300) induces transcription of [this gene product] [ENCODE-distal, TRRUST; PMID 11591713]
- ETS1 (Protein C-ets-1) inhibits (majority of sources) or activates [this gene product] [PAZAR, RegNetwork, TFactS, TRED, TRRUST, DoRothEA confidence A; PMID 11424091]
- ETS2 (Protein C-ets-2) induces transcription of [this gene product] [ExTRI, RegNetwork, TRED, TRRUST, DoRothEA confidence A; PMID 12750288]
- FEZF2 (Fez family zinc finger protein 2) represses transcription of [this gene product] [ExTRI, SIGNOR; PMID 23677067]
- FOSL2 (Fos-related antigen 2) induces transcription of [this gene product] [TRRUST, DoRothEA confidence D; PMID 22493372]
- FOXP3 (Forkhead box protein P3) regulates transcription of [this gene product] [HTRIdb; PMID 20554955]
- FUS (RNA-binding protein FUS) represses transcription of [this gene product] [TRRUST; PMID 17234782]
- JUN (Transcription factor Jun) induces transcription of [this gene product] [GEREDB, RegNetwork, TFactS, TRED, DoRothEA confidence D; PMID 10348347]
- MLLT10 (Protein AF-10) represses transcription of [this gene product] [TRRUST; PMID 15851483]
- MLLT3 (Protein AF-9) represses transcription of [this gene product] [TRRUST; PMID 15851483]
- NACC2 (Nucleus accumbens-associated protein 2) represses transcription of [this gene product] [GOA; PMID 22926524]
- NFATC2 (Nuclear factor of activated T-cells, cytoplasmic 2) induces transcription of [this gene product] [ExTRI, TRRUST, DoRothEA confidence D; PMID 22787160]
- NPM1 (Nucleophosmin) represses transcription of [this gene product] [TRRUST; PMID 23393136]
- NR2F1 (COUP transcription factor 1) induces transcription of [this gene product] [NTNU.Curated; PMID 9858609]
- RUNX3 (Runt-related transcription factor 3) induces transcription of [this gene product] [ExTRI, NTNU.Curated; PMID 19808967]
- SKI (Ski oncogene) induces transcription of [this gene product] [TRRUST, DoRothEA confidence D; PMID 22411991]
- SMAD3 (SMAD family member 3) induces transcription of [this gene product] [ExTRI, GEREDB, NTNU.Curated; PMID 19955655]
- SRSF2 (Serine/arginine-rich splicing factor 2) induces transcription of [this gene product] [SIGNOR; PMID 27524244]
- STAT6 (Signal transducer and activator of transcription 6) regulates transcription of [this gene product] [PAZAR; PMID 21828071]
- ZBTB2 (Zinc finger and BTB domain-containing protein 2) induces transcription of [this gene product] [TRRUST, DoRothEA confidence D; PMID 19380588]
- Transcription factors without a cited paper, each regulates transcription of [this gene product]: GATA3 [IntAct, PAZAR, DoRothEA confidence A]; TWIST1 [TFe, DoRothEA confidence A]
- Transcription factors without a cited paper, each induces transcription of [this gene product]: MAX [KEGG-MEDICUS]
- hsa-miR-125b targets the mRNA of [this gene product] [ncRDeathDB; PMID 23585871]
- hsa-miR-125b-1-3p targets the mRNA of [this gene product] [ncRDeathDB; PMID 23585871]
- hsa-miR-125b-2* targets the mRNA of [this gene product] [ncRDeathDB; PMID 23585871]
- hsa-miR-1273f targets the mRNA of [this gene product] [miRTarBase; PMID 33612481]
- hsa-miR-1305 targets the mRNA of [this gene product] [miRTarBase; PMID 33854583]
- hsa-miR-143 targets the mRNA of [this gene product] [miRTarBase, ncRDeathDB; PMID 22330136]
- hsa-miR-145 targets the mRNA of [this gene product] [miRTarBase, ncRDeathDB; PMID 22330136]
- hsa-miR-145-3p targets the mRNA of [this gene product] [ncRDeathDB; PMID 22330136]
- hsa-miR-17-5p targets the mRNA of [this gene product] [miRTarBase; PMID 23391506]
- hsa-miR-1827 targets the mRNA of [this gene product] [miRTarBase; PMID 34268375]
- hsa-miR-18b-5p targets the mRNA of [this gene product] [miRTarBase; PMID 23365201]
- hsa-miR-215-5p targets the mRNA of [this gene product] [miRTarBase; PMID 37132262]
- hsa-miR-221 targets the mRNA of [this gene product] [miRTarBase; PMID 24324033]
- hsa-miR-25-3p targets the mRNA of [this gene product] [miRTarBase; PMID 22431589]
- hsa-miR-29a-3p targets the mRNA of [this gene product] [miRTarBase; PMID 34044759]
- hsa-miR-32-5p targets the mRNA of [this gene product] [miRTarBase; PMID 22431589]
- hsa-miR-367 targets the mRNA of [this gene product] [miRTarBase; PMID 27688096]
- hsa-miR-410-3p targets the mRNA of [this gene product] [miRTarBase; PMID 25136862]
- hsa-miR-501-5p targets the mRNA of [this gene product] [ncRDeathDB; PMID 25426415]
- hsa-miR-509-5p targets the mRNA of [this gene product] [ncRDeathDB; PMID 25144722]
- hsa-miR-590-3p targets the mRNA of [this gene product] [miRTarBase; PMID 37138218]
- hsa-miR-605-5p targets the mRNA of [this gene product] [miRTarBase; PMID 21217645]
- hsa-miR-660 targets the mRNA of [this gene product] [ncRDeathDB; PMID 25501825]
- hsa-miR-661 targets the mRNA of [this gene product] [miRTarBase; PMID 24141721]
- MEG3 acts on [this gene product] [ncRDeathDB; PMID 24098911]
- Phosphorylation at Ser118 by CSNK1D [PhosphoSite, SIGNOR; PMID 20708156]
- Phosphorylation at Ser121 by CSNK1D [PhosphoSite, SIGNOR; PMID 20708156]
- Phosphorylation at Ser124 by CSNK1D [PhosphoSite]
- Phosphorylation at Ser127 by CSNK1D [PhosphoSite]
- Phosphorylation at Ser157 by MAPKAPK2 [PhosphoSite, REACH, Sparser; PMID 15688025, 19738896]
- Phosphorylation at Thr158 by PAK6 [PhosphoSite, REACH, SIGNOR, Sparser; PMID 23132866, 28007610]
- Phosphorylation at Ser163 by MAPKAPK2 [PhosphoSite, phosphoELM]
- Dephosphorylation at Ser166 by PDXP [SIGNOR; PMID 33414453]
- Phosphorylation at Ser166 by AKT1 [HPRD, KEA, NCI-PID, PhosphoSite, Reactome, SIGNOR, Sparser; PMID 15527798, 11504915, 17570479, 11715018, 15169778, 25209720]; SGK1 [PhosphoSite, REACH, Reactome, Sparser, dbPTM; PMID 23317821, 32728395, 19690332, 19756449]; DAPK3 [KEA, PhosphoSite, RLIMS-P, SIGNOR, phosphoELM; PMID 11504915, 15001356]; MAPKAPK2 [PhosphoSite, SIGNOR, Sparser; PMID 15688025, 19738896]; AKT2 [Reactome, SIGNOR; PMID 11504915]; PIM1 [PhosphoSite, SIGNOR; PMID 18467333]; CSNK1D [PhosphoSite]; SGK2 [PhosphoSite]; CDK9 [PhosphoSite]; PKM [PhosphoSite]; SGK3 [PhosphoSite]
- Phosphorylation at Ser172 by DAPK3 [HPRD, KEA, PhosphoSite, phosphoELM; PMID 11504915, 15001356]; AKT1 [HPRD, KEA, PhosphoSite, phosphoELM; PMID 11504915, 19664995]; CSNK1D [HPRD, PhosphoSite, phosphoELM]; PIM1 [HPRD, PhosphoSite, phosphoELM]; MAPKAPK2 [HPRD, PhosphoSite, phosphoELM]; PDK1 [HPRD, PhosphoSite, phosphoELM]
- Phosphorylation at Ser176 by CSNK1D [PhosphoSite]
- Phosphorylation at Ser178 by CSNK1D [PhosphoSite]
- Phosphorylation at Ser182 by CSNK1D [PhosphoSite]
- Phosphorylation at Ser186 by AKT1 [KEA, PhosphoSite, REACH, SIGNOR, Sparser; PMID 17570479, 11504915, 29311840]; PAK6 [PhosphoSite, REACH, SIGNOR, Sparser; PMID 23132866, 28007610]; AKT2 [SIGNOR; PMID 11504915]; PIM1 [PhosphoSite, SIGNOR; PMID 18467333]; DAPK3 [PhosphoSite]
- Phosphorylation at Ser188 by AKT1 [PhosphoSite, Reactome, SIGNOR; PMID 15169778]
- Phosphorylation at Ser192 by AKT1 [HPRD, KEA, PhosphoSite, phosphoELM; PMID 11504915]; DAPK3 [HPRD, PhosphoSite, phosphoELM]; PIM1 [HPRD, PhosphoSite, phosphoELM]; PDK1 [HPRD, PhosphoSite, phosphoELM]
- Phosphorylation at Ser194 by AKT1 [PhosphoSite, phosphoELM]; PDK1 [PhosphoSite, phosphoELM]
- Dephosphorylation at Thr216 by PPP2CB [SIGNOR; PMID 11983168]; PPP2CA [SIGNOR; PMID 11983168]
- Phosphorylation at Thr216 by PPP2CB [SIGNOR; PMID 11983168]; PPP2CA [SIGNOR; PMID 11983168]; CDK2 [KEA; PMID 11359766]
- Phosphorylation at Ser220 by CSNK1D [PhosphoSite]
- Phosphorylation at Ser226 by CSNK1D [PhosphoSite]
- Phosphorylation at Ser229 by CSNK1D [PhosphoSite]
- Phosphorylation at Ser235 by CSNK1D [PhosphoSite]
- Phosphorylation at Ser238 by CSNK1D [KEA; PMID 15610030]
- Phosphorylation at Ser240 by CSNK1D [KEA, PhosphoSite; PMID 15610030, 16055726]
- Phosphorylation at Ser246 by CSNK1D [PhosphoSite, SIGNOR, phosphoELM; PMID 20708156]
- Phosphorylation at Ser253 by CSNK1D [PhosphoSite, SIGNOR; PMID 12167711, 20708156]
- Phosphorylation at Ser259 by CSNK1D [PhosphoSite]
- Phosphorylation at Ser260 by PLK1 [PhosphoSite, REACH, RLIMS-P, SIGNOR, Sparser; PMID 12383858, 19833129, 23948487, 24265276, 26754547, 26900800, 30862113]; CSNK1D [PhosphoSite]; CSNK2A1 [PhosphoSite]
- Phosphorylation at Ser262 by CSNK1D [PhosphoSite, SIGNOR; PMID 12167711, 20708156]
- Phosphorylation at Ser266 by CSNK1D [PhosphoSite, phosphoELM]; PLK1 [PhosphoSite, phosphoELM]; CSNK2A1 [PhosphoSite, phosphoELM]
- Phosphorylation at Ser268 by CSNK1D [PhosphoSite, phosphoELM]
- Phosphorylation at Ser269 by CSNK1D [PhosphoSite, SIGNOR; PMID 12167711]; CSNK2A1 [PhosphoSite]
- Phosphorylation at Ser275 by CSNK1D [PhosphoSite, phosphoELM]; CSNK2A1 [PhosphoSite, phosphoELM]
- Phosphorylation at Tyr276 by ABL1 [PhosphoSite, REACH, RLIMS-P, SIGNOR, Sparser; PMID 16702947, 20651945, 21081495, 22352870, 28690977, 29065514]
- Phosphorylation at Thr279 by CSNK1D [PhosphoSite]
- Phosphorylation at Tyr281 by CSK [REACH, SIGNOR, Sparser; PMID 25624478, 33557090, 33670160]; SRC [PhosphoSite, REACH, Sparser; PMID 29331584, 33557090, 33670160]
- Phosphorylation at Tyr282 by ABL1 [PhosphoSite]
- Phosphorylation at Thr285 by CSNK1D [PhosphoSite]
- Phosphorylation at Ser290 by CSNK1D [PhosphoSite]
- Phosphorylation at Ser296 by CSNK1D [PhosphoSite]
- Phosphorylation at Tyr302 by CSK [REACH, SIGNOR, Sparser; PMID 25624478, 33557090, 33670160]; SRC [PhosphoSite, REACH, Sparser; PMID 29331584, 33557090, 33670160]
- Phosphorylation at Thr306 by TTK [RLIMS-P, SIGNOR; PMID 26531827]
- Phosphorylation at Ser342 by CSNK1D [PhosphoSite]
- Phosphorylation at Ser348 by CSNK1D [PhosphoSite]
- Phosphorylation at Ser350 by CSNK1D [PhosphoSite]
- Phosphorylation at Thr351 by CSNK1D [PhosphoSite]; PKM [PhosphoSite]
- Phosphorylation at Ser356 by CSNK1D [PhosphoSite]
- Phosphorylation at Thr357 by CSNK1D [PhosphoSite]
- Phosphorylation at Thr365 by CSNK1D [PhosphoSite]
- Dephosphorylation at Ser370 by PPP1CB [SIGNOR; PMID 23277204]; PPP1CA [SIGNOR; PMID 23277204]; PPP1CC [SIGNOR; PMID 23277204]
- Phosphorylation at Ser370 by PPP1CB [SIGNOR; PMID 23277204]; PPP1CA [SIGNOR; PMID 23277204]; PPP1CC [SIGNOR; PMID 23277204]
- Phosphorylation at Thr371 by CSNK1D [PhosphoSite]
- Phosphorylation at Ser373 by CSNK1D [PhosphoSite]
- Phosphorylation at Ser379 by CSNK1D [PhosphoSite]
- Phosphorylation at Ser386 by ATM [PhosphoSite, REACH, Reactome, SIGNOR, Sparser; PMID 19816404, 20651945, 27462439]; CSNK1D [PhosphoSite]
- Phosphorylation at Ser392 by ATM [PhosphoSite]; CSNK1D [PhosphoSite]
- Phosphorylation at Ser394 by ABL1 [KEA; PMID 12110584]
- Phosphorylation at Tyr394 by ABL1 [BEL-Large-Corpus, KEA, NCI-PID, PhosphoSite, REACH, RLIMS-P, SIGNOR, Sparser, phosphoELM; PMID 12110584, 14757045, 16702947, 15212693, 15865930, 15865937, 19738896, 19929178, 22352870, 25973395, 27626309, 27956626, 28690977, 29065514, 32350255, 32477121]
- Dephosphorylation at Ser395 by PPM1D [DEPOD, SIGNOR; PMID 17936559]
- Phosphorylation at Ser395 by ATM [BEL-Large-Corpus, KEA, NCI-PID, PhosphoSite, REACH, RLIMS-P, Reactome, SIGNOR, Sparser, phosphoELM; PMID 11331603, 17570479, 10611322, 11677656, 11927276, 12383858, 15865937, 17936559, 18265945, 19929178, 20514355, 20651945, 21556066, 21859827, 22264782, 22264786, 22624716, 22649771, 22976441, 23150762, 23277204, 23386996, 23405218, 23708100, 24534650, 25201202, 25247188, 25982797, 26416444, 26525204, 27177180, 27258263, 27462439, 27568562, 27956626, 28050229, 28690977, 29290977, 30828720, 31519161, 31921839, 32453417, 32477121, 32947864, 33396576, 33664771, 33924934]; PPM1D [NCI-PID, REACH, SIGNOR; PMID 17936559, 18265945]
- Phosphorylation at Tyr400 by ABL1 [HPRD, KEA, PhosphoSite, phosphoELM; PMID 12110584, 14757045]
- Phosphorylation at Ser401 by ATM [HPRD, KEA, PhosphoSite, phosphoELM; PMID 11331603]
- Phosphorylation at Tyr405 by ABL1 [PhosphoSite, REACH, SIGNOR, Sparser; PMID 21081495, 22352870, 28690977, 29065514]
- Phosphorylation at Ser407 by ATR [KEA, NCI-PID, PhosphoSite, REACH, RLIMS-P, SIGNOR, Sparser, phosphoELM; PMID 14654783, 20651945, 28126523]; ATM [PhosphoSite, Reactome]
- Phosphorylation at Tyr411 by ABL1 [PhosphoSite]
- Phosphorylation at Ser413 by ATR [KEA, PhosphoSite, phosphoELM; PMID 14654783]
- Phosphorylation at Thr419 by ATM [PhosphoSite, REACH, Reactome; PMID 20651945]; CSNK1D [PhosphoSite]
- Phosphorylation at Ser425 by ATM [PhosphoSite]
- Phosphorylation at Thr425 by CSNK1D [PhosphoSite]
- Phosphorylation at Ser429 by ATM [PhosphoSite, SIGNOR, Sparser; PMID 19816404, 27462439]
- Phosphorylation at Ser435 by ATM [PhosphoSite]
- Binding partners, no direction known: CREBBP [BioGRID, HPRD; PMID 22349818, 9809062]; CTBP2 [HINT, HPRD; PMID 12867035, 21057548]; DBT [Cui2007, Wang]; EEF1A1 [HINT, IntAct; PMID 17373842, 23260144]; ESR1 [HINT, HPRD, Lit-BM-17, SPIKE; PMID 10766163, 11178989, 17545634, 12897156, 16713569]; FKBP3 [Lit-BM-17, SPIKE; PMID 19166840]; HSP90B1 [HINT, Lit-BM-17; PMID 20195357, 25637791]; MAP2 [HINT, Lit-BM-17; PMID 20195357, 24124579]; [this gene product] [BioGRID, DOMINO, HINT, IntAct, Lit-BM-17, NetPath; PMID 16965791, 19132120, 24147044, 28166445, 32211658, 17159902, 10218570, 10722742, 11724934, 14517261, 14596917, 14704432, 15001357, 15280377, 15715460, 15950904, 16338389, 16714300, 16803902, 16845383, 17170710, 17301054, 17347673, 17936559, 17989425, 18264029, 19166840, 19305137, 19619542, 19683495, 19827079, 20226197, 20237429, 20449836, 20479273, 20484049, 20660730, 20705607, 21060154, 21084285, 22148351, 22507962, 22524527, 22694121, 22745160, 22989009, 22991965, 23266121, 23597064, 23671280, 23685175, 23695783, 23871895, 23897459, 24456472, 24548297, 24601644, 24704029, 24755078, 24804778, 25042256, 25115702, 25145672, 25659040, 25888903, 26141769, 26720344, 26985323, 27215386, 27532490, 27709883, 27775892, 28196907, 28482147, 28553961, 29057323, 29228061, 29696695, 30809370, 31066983, 32350255, 32390036, 32904724, 32935897, 33450248, 33761253, 34634443, 34714078, 34977581, 35372071, 35992795, 36114200, 22493164, 16905769, 17373842, 17426254, 22333590, 25809483, 15640443]; MED1 [HPRD, SPIKE; PMID 15848166]; NPM1 [HINT, HPRD, IntAct; PMID 15144954, 22510990, 31406141]; NR3C1 [HPRD, SPIKE; PMID 11562347, 16713569]; NUCKS1 [HINT, Lit-BM-17; PMID 20195357, 24124579]; PSME3 [HINT, HPRD, IntAct, SPIKE; PMID 18309296, 21084564]; RBBP6 [BioGRID, HINT; PMID 29369481, 17470788, 24124579]; RPL23 [HINT, Lit-BM-17, SPIKE; PMID 15314173, 17110929, 17310983, 15308643, 17116689, 20547751, 23169665]; RPL5 [BioGRID, HINT, HPRD, IntAct, SPIKE; PMID 7935455, 8827714, 15308643, 17110929, 17373842, 21399665, 29547122, 14612427]; RPS3 [IntAct, Lit-BM-17; PMID 19656744]; RPS7 [HINT, IntAct, Lit-BM-17; PMID 17310983, 21561866, 33961781, 21988832, 19683495, 23169665, 23563151]; RYBP [IntAct, Lit-BM-17, SPIKE; PMID 19098711]; S100A1 [BioGRID, HINT, Lit-BM-17; PMID 32497081, 20591429]; S100B [HINT, Lit-BM-17; PMID 17010455, 20591429]; TBP [HINT, HPRD, SPIKE; PMID 9271120, 9388200, 16713569]; TCAP [HINT, HPRD, Lit-BM-17; PMID 16678796, 23414517]; UBA52 [DIP, DOMINO; PMID 19805293, 22056774, 17290220]; UBC [DIP, DOMINO, HINT, IntAct, SPIKE; PMID 19805293, 22056774, 17290220, 12145204, 16023600, 17170710, 18566590, 19098711, 19166840, 19619542, 24143256, 30017913, 9450543]; USP2 [HPRD, Lit-BM-17, SPIKE; PMID 17290220]; YY1 [HINT, Wang; PMID 15210108, 22659184]

Intercellular roles and location: intracellular, receptor
SIGNOR pathways: Acute Myeloid Leukemia; Cell cycle: G1/S phase transition; Cell cycle: G2/M phase transition; LIF in PDAC; Luminal Breast Cancer; Malignant Melanoma; Pancreatic ductal adenocarcinoma (PDA); Prostate Cancer
NetPath pathways: Androgen receptor (AR); Follicle-stimulating hormone (FSH); Notch
SignaLink pathways: Receptor tyrosine kinase

Target: MDM2 (part 2 of 2)
Identifier: Q00987
Protein name: E3 ubiquitin-protein ligase Mdm2